Reaction: 1,2-Diacyl-sn-glycerol(14:0/16:0) + Digalactosyl-diacylglycerol(20:5(5Z,8Z,11Z,14Z,17Z)/20:5(5Z,8Z,11Z,14Z,17Z)) = 1,2-Diacyl-3-O-galactosyl-sn-glycerol(14:0/16:0) + 1,2-Diacyl-3-O-galactosyl-sn-glycerol(20:5(5Z,8Z,11Z,14Z,17Z)/20:5(5Z,8Z,11Z,14Z,17Z))
Not balanced or not checked.
Compounds:
- 1,2-Diacyl-sn-glycerol(14:0/16:0) (MNXM1091498; biggM:12dgr140160)
- Digalactosyl-diacylglycerol(20:5(5Z,8Z,11Z,14Z,17Z)/20:5(5Z,8Z,11Z,14Z,17Z)) (MNXM1092843; biggM:dgdg205n3)
- 1,2-Diacyl-3-O-galactosyl-sn-glycerol(14:0/16:0) (MNXM1093362; biggM:mgdg140160)
- 1,2-Diacyl-3-O-galactosyl-sn-glycerol(20:5(5Z,8Z,11Z,14Z,17Z)/20:5(5Z,8Z,11Z,14Z,17Z)) (MNXM1093376; biggM:mgdg205n3)

The same reaction in each source database:
- BiGG: 1,2-Diacyl-sn-glycerol(14:0/16:0) + Digalactosyl-diacylglycerol(20:5(5Z,8Z,11Z,14Z,17Z)/20:5(5Z,8Z,11Z,14Z,17Z)) = 1,2-Diacyl-3-O-galactosyl-sn-glycerol(20:5(5Z,8Z,11Z,14Z,17Z)/20:5(5Z,8Z,11Z,14Z,17Z)) + 1,2-Diacyl-3-O-galactosyl-sn-glycerol(14:0/16:0)

Names: Galactolipid galactosyltransferase(20:5(5Z,8Z,11Z,14Z,17Z)/20:5(5Z,8Z,11Z,14Z,17Z))

Source identifiers: BiGG GGGT_EPA_EPA_3_c
MetaNetX MNXR157569
